MNXR149768: aldehyde ferredoxin oxidoreductase

Reaction: 2 a reduced ferredoxin [iron-sulfur] cluster + a carboxylate = 2 an oxidized ferredoxin [iron-sulfur] cluster + an aldehyde + H2O
Not balanced or not checked.
Compounds:
- a reduced ferredoxin [iron-sulfur] cluster (MNXM169; metacycM:Reduced-ferredoxins), Fe2S2*8, charge 1, SMILES [*][*][Fe+2]1([*][*])[S-2][Fe+3]([*][*])([*][*])[S-2]1
- a carboxylate (MNXM739617; metacycM:Carboxylates), CO2*, charge -1, SMILES [*]C(=O)[O-]
- an oxidized ferredoxin [iron-sulfur] cluster (MNXM178; metacycM:Oxidized-ferredoxins), Fe2S2*8, charge 2, SMILES [*][*][Fe+3]1([*][*])[S-2][Fe+3]([*][*])([*][*])[S-2]1
- an aldehyde (MNXM277; chebi:17478), CHO*, charge 0, SMILES [*]C=O
- H2O (WATER; mnx:WATER), H2O, charge 0, SMILES [H]O[H]
EC numbers: 1.2.7.5 (aldehyde ferredoxin oxidoreductase)

The same reaction in each source database:
- MetaCyc 1.2.7.5-RXN: an aldehyde + H2O + 2 an oxidized ferredoxin [iron-sulfur] cluster => a carboxylate + 3 H+ + 2 a reduced ferredoxin [iron-sulfur] cluster
